Pathway figure: Relation between oxygen tension and reducing capacity in RBCs
Paper: Hypoxia limits antioxidant capacity in red blood cells by altering glycolytic pathway dominance. Stephen C. Rogers, et al. FASEB J. 2009 Sep;23(9):3159-3170. PMC2735367, F1

Caption: Relation between oxygen tension and reducing capacity in RBCs. A simplified scheme of glucose metabolism in the RBC (A), which proceeds through either the Embden-Meyerhof pathway (EMP, orange arrows), or the hexose monophosphate pathway (HMP, blue arrows). Both share glucose-6-phosphate (G6P) as an initial substrate. HMP is the sole source of NADPH in RBCs and generates fructose-6-phosphate (F6P) or glyceraldehyde-3-phosphate (G3P), which rejoin the EMP prior to glyceraldehyde-3-phosphate dehydrogenase (G3PD), a key regulatory point in the EMP. The EMP generates NADH (utilized by metHb reductase), as well as ATP (to drive ion pumps) and 2,3-DPG (to modulate hemoglobin p50) (neither ATP or 2,3 DPG shown). Relative flux through the EMP and the HMP is modulated by O2-linked transitions in Hb conformation due to competitive binding for the cytoplasmic domain of Band 3 (cdB3) between deoxyHb and key EMP enzymes (PFK, Aldo, G3PD, PK, and LDH). In fully oxygenated RBCs (B), these EMP enzymes are inactivated by sequestration on cdB3, resulting in glucose being channelled through the HMP, maximizing NADPH (and thus GSH) recycling capacity. In deoxygenated RBCs (C), EMP enzymes are dispersed by deoxyHb binding to Band 3, creating competition for G6P as a substrate and thereby constraining recycling capacity for NADPH and GSH and limiting resilience to attack by ROS. Hydrogen peroxide (H2O2) and superoxide (O2−) are the principal endogenous ROS encountered by RBCs. Both ROS may be generated internally (not shown); however, only H2O2 can cross the membrane directly. O2− enters RBCs through Band 3 (anion exchange protein 1, or AE-1). H2O2 and O2− are ultimately reduced to water by catalase or glutathione peroxidase (GPx). CAT, catalase; GSH, glutathione; GR, glutathione reductase; NADPH, nicotinamide adenine dinucleotide phosphate; PFK, phosphofructokinase; Aldo, aldolase; PK, pyruvate kinase; LDH, lactate dehydrogenase.
